Organism: Pseudomonas aeruginosa PAO1
Location: Cytoplasmic
General function: generation of precursor metabolites and energy
Specific function: NAD(P)H dehydrogenase (quinone) activity

Reactions
NADH-P-OR-NOP + Hydrogen ion + Quinones => Reduced-Quinones + NAD-P-OR-NOP
PLASTOQUINONE + NADH-P-OR-NOP + Hydrogen ion => Plastoquinols + NAD-P-OR-NOP

Gene Ontology
Function: NAD(P)H dehydrogenase (quinone) activity
Process: generation of precursor metabolites and energy

Protein: NAD(P)H quinone oxidoreductase (PA4975)